Organism: Streptococcus suis 05ZYH33
Source: RegPrecise 3
Regulator type: Transcription factor
Size: 173 genes in 67 operons
Method: comparative genomics reconstruction; positions are relative to the first gene's start codon

Regulated operons:
- ldh. Site: ATGTAAACATTTTCAA at -113 (score 4.6). Genes: ldh (SSU05_1076): L-lactate dehydrogenase (EC 1.1.1.27).
- ackA. Site: AGGAAAACGCTTTAAA at -27 (score 4.5). Genes: ackA (SSU05_0135): Acetate kinase (EC 2.7.2.1).
- manR. Site: ATGCAACCGCTTACCT at -174 (score 4). Genes: manR (SSU05_0448): Predicted N-acetylgalactosamine utilization transcriptional regulator ManR, GntR family.
- hexB. Site: AATAAAACGCTTACAT at -155 (score 4.8). Genes: hexB (SSU05_0630): Beta-hexosaminidase (EC 3.2.1.52).
- SUB1370. Site: ATATAAACATATTCAA at -114 (score 3.8). Genes: SUB1370 (SSU05_1311): Hypothetical protein / zinc carboxypeptidase.
- galK-galT. Site: AAGAATACGATTACAA at -32 (score 4.3). Genes: galK (SSU05_0360): Galactokinase (EC 2.7.1.6); galT (SSU05_0361): Galactose-1-phosphate uridylyltransferase (EC 2.7.7.10).
- drrA-drrA-drrB-drrC. Site: ACGCAAACGTTTTCAA at -31 (score 4.2). Genes: drrA (SSU05_0259): Daunorubicin resistance ATP-binding protein drrA; drrA (SSU05_0258): Daunorubicin resistance ATP-binding protein drrA; drrB (SSU05_0257): Daunorubicin resistance transmembrane protein drrB; drrC (SSU05_0256): Daunorubicin resistance transmembrane protein drrC.
- pepQ. Site: TTGAAACCACTTTCAA at -135 (score 4.5). Genes: pepQ (SSU05_1373): Xaa-Pro dipeptidase (EC 3.4.13.9).
- treP-treA. Site: TTGAAATCGGATACAA at -128 (score 4.2). Genes: treP (SSU05_0231): Trehalose-specific PTS system, IIABC components (EC 2.7.1.69); treA (SSU05_0230): Trehalose-6-phosphate hydrolase (EC 3.2.1.93).
- acoA-acoB. Site: AAGAAAACGGTTCAAT at -36 (score 4.2). Genes: acoA (SSU05_1841): Acetoin dehydrogenase E1 component alpha-subunit (EC 1.2.4.-); acoB (SSU05_1840): Acetoin dehydrogenase E1 component beta-subunit (EC 1.2.4.-).
- typA. Site: CTGAAAACATTTACAA at -89 (score 4.3). Genes: typA (SSU05_0468): GTP-binding protein TypA/BipA.
- pfk-pyk. Sites: ATGAAAACGCCTCAAT at -147 (score 3.9); ATGAAAACGATTTTTC at -105 (score 4). Genes: pfk (SSU05_0543): 6-phosphofructokinase (EC 2.7.1.11); pyk (SSU05_0544): Pyruvate kinase (EC 2.7.1.40).
- rheA. Site: ATGAAAACGTATTATT at -166 (score 4.4). Genes: rheA (SSU05_1574): Cold-shock DEAD-box protein A.
- manL-manM-manN-manO. Sites: CTGTAATCGTTTTATA at -91 (score 4.2); ATGAAAGCCCATTCAA at -59 (score 4.4). Genes: manL (SSU05_1778): PTS system, mannose-specific IIAB components; manM (SSU05_1779): PTS system, mannose-specific IIC component (EC 2.7.1.69); manN (SSU05_1780): PTS system, mannose-specific IID component (EC 2.7.1.69); manO (SSU05_1781): Putative regulator of the mannose operon, ManO.
- hylD-ugl-hylE-hylF-hylG-yajC-hyl-hyl-hyl-hyl. Site: TATAAAACGCTTACAT at -102 (score 4.8). Genes: hylD (SSU05_1221): PTS system, hyaluronate-oligosaccharide-specific IIA component (EC 2.7.1.69); ugl (SSU05_1220): Unsaturated glucuronyl hydrolase (EC 3.2.1.-); hylE (SSU05_1219): PTS system, hyaluronate-oligosaccharide-specific IIB component (EC 2.7.1.69); hylF (SSU05_1218): PTS system, hyaluronate-oligosaccharide-specific IIC component (EC 2.7.1.69); hylG (SSU05_1217): PTS system, hyaluronate-oligosaccharide-specific IID component (EC 2.7.1.69); yajC (SSU05_1216): Preprotein translocase subunit YajC (TC 3.A.5.1.1); hyl (SSU05_1215): Hyaluronate lyase precursor (EC 4.2.2.1); hyl (SSU05_1214): Hyaluronate lyase precursor (EC 4.2.2.1); hyl (SSU05_1213): Hyaluronate lyase precursor (EC 4.2.2.1); hyl (SSU05_1212): Hyaluronate lyase precursor (EC 4.2.2.1).
- kduD-kduI-kdgK-kdgA. Sites: TAAAAACCGTTGACAA at -85 (score 3.9); TTGTAAACGCTTTACA at -42 (score 4.4). Genes: kduD (SSU05_1225): 2-dehydro-3-deoxy-D-gluconate 5-dehydrogenase (EC 1.1.1.127); kduI (SSU05_1224): 5-keto-4-deoxyuronate isomerase (EC 5.3.1.17); kdgK (SSU05_1223): 2-dehydro-3-deoxygluconate kinase (EC 2.7.1.45); kdgA (SSU05_1222): 2-dehydro-3-deoxyphosphogluconate aldolase (EC 4.1.2.14).
- malX-malC-malD-malA. Sites: ATAAAAACGCTTGCAA at -110 (score 4.6); TTGCAAACGGATTCAA at -100 (score 4.1). Genes: malX (SSU05_2133): Maltose/maltodextrin ABC transporter, substrate-binding protein; malC (SSU05_2134): Maltose/maltodextrin ABC transporter, permease protein 1; malD (SSU05_2135): Maltose/maltodextrin ABC transporter, permease protein 2; malA (SSU05_2136): Maltodextrose utilization protein MalA.
- scrA-scrK. Sites: TAGTAAACGTTTTCTT at -171 (score 4.9); TTGAAAACACTTTCAA at -52 (score 4.8). Genes: scrA (SSU05_1817): Sucrose-specific PTS system, IIABC component (EC 2.7.1.69); scrK (SSU05_1816): Fructokinase (EC 2.7.1.4).
- yjbM-ppnK-yjbO. Site: CAGTAAACCCTTTCAA at -85 (score 4.2). Genes: yjbM (SSU05_1060): GTP pyrophosphokinase (EC 2.7.6.5); ppnK (SSU05_1059): Predicted inorganic polyphosphate/ATP-NAD kinase; yjbO (SSU05_1058): Similar to ribosomal large subunit pseudouridine synthase D, Bacillus subtilis YjbO type.
- celR-celB2-celA2-celA2-SPy1322-celD2. Site: CAGAAATCGCTTTCAT at -67 (score 4.7). Genes: celR (SSU05_2076): Cellobiose utilization transcriptional regulator CelR, BglG family; celB2 (SSU05_2075): Cellobiose-specific PTS, component EIIB; celA2 (SSU05_2074): Cellobiose-specific PTS, component EIIA; celA2 (SSU05_2073): Cellobiose-specific PTS, component EIIA; SPy1322 (SSU05_2072): Conserved hypothetical protein; celD2 (SSU05_2071): Cellobiose-specific PTS, component EIIC.
- celQ-celQ. Site: ATGTAAGCGCTTAATT at -149 (score 4.7). Genes: celQ (SSU05_0211): Predicted cellobiose repressor, ROK family; celQ (SSU05_0210): Predicted cellobiose repressor, ROK family.
- eda2-uxaC-uxaC-uxuA-kduD. Site: ATGACAACGCTTTCTA at -17 (score 4.7). Genes: eda2 (SSU05_1160): 4-Hydroxy-2-oxoglutarate aldolase (EC 4.1.3.16) / 2-dehydro-3-deoxyphosphogluconate aldolase (EC 4.1.2.14); uxaC (SSU05_1159): Uronate isomerase (EC 5.3.1.12); uxaC (SSU05_1158): Uronate isomerase (EC 5.3.1.12); uxuA (SSU05_1157): Mannonate dehydratase (EC 4.2.1.8); kduD (SSU05_1156): D-mannonate oxidoreductase (EC 1.1.1.57).
- treR. Site: TTGTATCCGATTTCAA at -118 (score 4.2). Genes: treR (SSU05_0232): Trehalose utilization transcriptional regulator TreR, GntR family.
- gpmA. Site: ATGAAAGCGTACACAG at -236 (score 3.9). Genes: gpmA (SSU05_1638): 2,3-bisphosphoglycerate-dependent phosphoglycerate (EC 5.4.2.1).
- acuB-acuB. Site: TTGAAATCGTTTTCGA at -60 (score 4.4). Genes: acuB (SSU05_0655): Acetoin utilization protein AcuB; acuB (SSU05_0656): Acetoin utilization protein AcuB.
- lrgA-lrgB-lrgB. Site: GTGTAAACGTTTTATA at -132 (score 4.1). Genes: lrgA (SSU05_0265): Antiholin-like protein LrgA; lrgB (SSU05_0266): LrgA-associated membrane protein LrgB; lrgB (SSU05_0267): LrgA-associated membrane protein LrgB.
- msmE-msmF-msmG. Site: ATGAAAACATTTTTAA at 6 (score 4.4). Genes: msmE (SSU05_1558): Multiple sugar ABC transporter, substrate-binding protein; msmF (SSU05_1557): Multiple sugar ABC transporter, permease protein 2; msmG (SSU05_1556): Multiple sugar ABC transporter, permease protein 1.
- raiA. Site: AAGAAAACGGTTGCAA at -42 (score 4.5). Genes: raiA (SSU05_0439): Ribosome-associated protein Y.
- dhaK-dhaL-dhaM. Site: ATGAAAGCGCAAACAA at -34 (score 4.4). Genes: dhaK (SSU05_1957): Phosphoenolpyruvate-dihydroxyacetone phosphotransferase (EC 2.7.1.121), dihydroxyacetone binding subunit DhaK; dhaL (SSU05_1958): Phosphoenolpyruvate-dihydroxyacetone phosphotransferase (EC 2.7.1.121), ADP-binding subunit DhaL; dhaM (SSU05_1959): Phosphoenolpyruvate-dihydroxyacetone phosphotransferase (EC 2.7.1.121), subunit DhaM; DHA-specific IIA component.
- ydgE-livJ-livH-livM-livG-livG-livF. Site: TTGAAAACGGTATAAT at -45 (score 4.4). Genes: ydgE (SSU05_1549): Hypothetical protein; livJ (SSU05_1548): Branched-chain amino acid ABC transporter, substrate-binding protein; livH (SSU05_1547): Branched-chain amino acid ABC transporter, permease protein 1; livM (SSU05_1546): Branched-chain amino acid ABC transporter, permease protein 2; livG (SSU05_1545): Branched-chain amino acid ABC transporter, ATP-binding protein 1; livG (SSU05_1544): Branched-chain amino acid ABC transporter, ATP-binding protein 1; livF (SSU05_1543): Branched-chain amino acid ABC transporter, ATP-binding protein 2.
- atpE-atpB-atpF-atpH-atpA-atpG-atpD-atpC. Site: AATTAAACGCTTACAA at -92 (score 4.7). Genes: atpE (SSU05_1178): ATP synthase C chain (EC 3.6.3.14); atpB (SSU05_1177): ATP synthase A chain (EC 3.6.3.14); atpF (SSU05_1176): ATP synthase B chain (EC 3.6.3.14); atpH (SSU05_1175): ATP synthase delta chain (EC 3.6.3.14); atpA (SSU05_1174): ATP synthase alpha chain (EC 3.6.3.14); atpG (SSU05_1173): ATP synthase gamma chain (EC 3.6.3.14); atpD (SSU05_1172): ATP synthase beta chain (EC 3.6.3.14); atpC (SSU05_1171): ATP synthase epsilon chain (EC 3.6.3.14).
- glpK-glpD-glpF. Site: ATGGAAGCGTTTTCAA at 0 (score 5). Genes: glpK (SSU05_0722): Glycerol kinase (EC 2.7.1.30); glpD (SSU05_0723): Alpha-glycerophosphate oxidase (EC 1.1.3.21); glpF (SSU05_0724): Glycerol uptake facilitator protein.
- agaL. Site: AATAAAGCGTTTTCAT at -52 (score 5). Genes: agaL (SSU05_1560): Alpha-galactosidase (EC 3.2.1.22).
- pgm. Site: ATGAAAGCGTTTAATA at -40 (score 4.8). Genes: pgm (SSU05_0686): Phosphoglucomutase (EC 5.4.2.2).
- adhB1. Site: AAGAAAACGCTTCCAT at -197 (score 4.8). Genes: adhB1 (SSU05_0279): Alcohol dehydrogenase (EC 1.1.1.1).
- bgaC-agaB-agaC-agaD-agaE. Site: AGGTAAGCGGTTGCAT at -27 (score 4). Genes: bgaC (SSU05_0449): Beta-galactosidase (EC 3.2.1.23); agaB (SSU05_0450): Predicted galactosamine-specific PTS, EIIB component (EC 2.7.1.69); agaC (SSU05_0451): Predicted galactosamine-specific PTS, EIIC component (EC 2.7.1.69); agaD (SSU05_0452): Predicted galactosamine-specific PTS, EIID component (EC 2.7.1.69); agaE (SSU05_0453): Predicted galactosamine-specific PTS, EIIA component (EC 2.7.1.69).
- pfl. Sites: TTGAAAGGTTTTTCAT at -124 (score 4.1); TAGAAAGTGTTTTCAA at -84 (score 4.6). Genes: pfl (SSU05_0200): Pyruvate formate-lyase (EC 2.3.1.54).
- celZ2-SP_0475. Site: AATTAAGCGCTTACAT at -14 (score 4.7). Genes: celZ2 (SSU05_0212): PTS system, cellobiose-specific IIC component (EC 2.7.1.69); SP_0475 (SSU05_0213): Hypothetical protein.
- malM-malM. Site: TTGTTACCGTTTTCAG at -74 (score 4.2). Genes: malM (SSU05_2132): 4-alpha-glucanotransferase (amylomaltase) (EC 2.4.1.25); malM (SSU05_2131): 4-alpha-glucanotransferase (amylomaltase) (EC 2.4.1.25).
- malP-malP. Sites: CTGCAATCGTTTAAAA at -148 (score 3.9); AAGAAAACGTTTACAA at -70 (score 5.1). Genes: malP (SSU05_1444): Maltodextrin phosphorylase (EC 2.4.1.1); malP (SSU05_1443): Maltodextrin phosphorylase (EC 2.4.1.1).
- malM-malM-malP. Site: AGGAAAACGTTTTTAT at -14 (score 4.5). Genes: malM (SSU05_0392): 4-alpha-glucanotransferase (amylomaltase) (EC 2.4.1.25); malM (SSU05_0393): 4-alpha-glucanotransferase (amylomaltase) (EC 2.4.1.25); malP (SSU05_0394): Maltodextrin phosphorylase (EC 2.4.1.1).
- yjbK-yjbK-yjbK-yjbK. Site: TTGAAAGGGTTTACTG at -17 (score 4.2). Genes: yjbK (SSU05_1061): Adenylate cyclase; yjbK (SSU05_1062): Adenylate cyclase; yjbK (SSU05_1063): Adenylate cyclase; yjbK (SSU05_1064): Adenylate cyclase.
- scrB-scrR. Site: TTGAAAGTGTTTTCAA at -52 (score 4.8). Genes: scrB (SSU05_1818): Sucrose-6-phosphate hydrolase (EC 3.2.1.26); scrR (SSU05_1819): Sucrose operon repressor ScrR, LacI family.
- glpF2. Site: GAGTAAACGTTTTCTT at -24 (score 4.3). Genes: glpF2 (SSU05_0268): Glycerol uptake facilitator protein.
- glgC-glgD-glgA-glgB. Site: AAGGAAACGCTTTCAT at -70 (score 4.8). Genes: glgC (SSU05_1013): Glucose-1-phosphate adenylyltransferase (EC 2.7.7.27); glgD (SSU05_1014): Glucose-1-phosphate adenylyltransferase (EC 2.7.7.27); glgA (SSU05_1015): Glycogen synthase, ADP-glucose transglucosylase (EC 2.4.1.21); glgB (SSU05_1016): 1,4-alpha-glucan (glycogen) branching enzyme, GH-13-type (EC 2.4.1.18).
- ptsH-ptsI. Site: TTGAAAATGATTTCAA at -91 (score 4.5). Genes: ptsH (SSU05_1201): Phosphotransferase system, HPr-related protein; ptsI (SSU05_1200): Phosphoenolpyruvate-protein kinase, PTS system component (EC 2.7.3.9).
- fruR-fruB-fruA-fruA. Site: TTGTAAACGGTTGCAG at 14 (score 4.2). Genes: fruR (SSU05_0822): Fructose utilization transcriptional regulator FruR, DeoR family; fruB (SSU05_0823): 1-phosphofructokinase (EC 2.7.1.56); fruA (SSU05_0824): Fructose-specific PTS system, IIABC component (EC 2.7.1.69); fruA (SSU05_0825): Fructose-specific PTS system, IIABC component (EC 2.7.1.69).
- pgi. Site: GATAAAGCGTTATCAT at 32 (score 3.9). Genes: pgi (SSU05_2051): Glucose-6-phosphate isomerase (EC 5.3.1.9).
- pflA. Site: ATAGAAGCGTTTTCAT at -55 (score 4.6). Genes: pflA (SSU05_1667): Pyruvate formate-lyase activating enzyme (EC 1.97.1.4).
- licT-bglP-bglH. Sites: TTGAAAATGGTTACAG at -104 (score 4); ATGTTATCGCTTTAAG at -36 (score 4). Genes: licT (SSU05_1491): Beta-glucoside bgl operon transcriptional antiterminator, BglG family; bglP (SSU05_1490): Beta-glucoside-specific PTS system, IIBCA component (EC 2.7.1.69); bglH (SSU05_1489): 6-phospho-beta-glucosidase (EC 3.2.1.86).
- hcaD-hcaR. Site: TTGCAAGCCTTTTCAA at -66 (score 4.4). Genes: hcaD (SSU05_0720): NADH peroxidase (EC 1.11.1.1); hcaR (SSU05_0721): Predicted NADH peroxidase transcriptional regulator.
- naoX. Site: TTGAAATCGGTAACAT at -59 (score 4.3). Genes: naoX (SSU05_0730): Predicted NADH oxidase.
- pepX. Site: ATTTATGCGCTTTAAT at -4 (score 4.2). Genes: pepX (SSU05_0197): Xaa-Pro dipeptidyl-peptidase.
- galR. Site: TTGTAATCGTATTCTT at -236 (score 4.3). Genes: galR (SSU05_0359): Galactose utilization transcriptional regulator GalR, LacI family.
- sgaT-sgaB-sgaC-sgaH-sgaU-sgaE. Site: TTGTTTCCGCTTACAT at -64 (score 4). Genes: sgaT (SSU05_2063): Ascorbate-specific PTS system, IIC component; sgaB (SSU05_2062): Ascorbate-specific PTS system, IIB component (EC 2.7.1.69); sgaC (SSU05_2061): Ascorbate-specific PTS system, IIA component (EC 2.7.1.-); sgaH (SSU05_2060): 3-keto-L-gulonate 6-phosphate decarboxylase (EC 4.1.1.85); sgaU (SSU05_2059): L-xylulose 5-phosphate 3-epimerase (EC 5.1.3.-); sgaE (SSU05_2058): L-ribulose-5-phosphate 4-epimerase (EC 5.1.3.4).
- nanE-nanP. Site: ATGTAAGCGCTATCTC at -43 (score 4.1). Genes: nanE (SSU05_1402): N-acetylmannosamine-6-phosphate 2-epimerase (EC 5.1.3.9); nanP (SSU05_1401): PTS system, N-acetylglucosamine-specific IIABC component (EC 2.7.1.69).
- yscN. Site: TGAAAAGCGTTTACAA at -28 (score 4.3). Genes: yscN (SSU05_2143): Predicted oxidoreductase, aldo/keto reductase family.
- ropA. Site: TTGAAATCCTTGTCAA at -65 (score 4). Genes: ropA (SSU05_0328): Cell division trigger factor (EC 5.2.1.8).
- eno. Site: AGGAAGGCGTTTACAT at -115 (score 4). Genes: eno (SSU05_1503): Enolase (EC 4.2.1.11).
- merA. Site: TTGCAACCGTTGACAA at -291 (score 3.9). Genes: merA (SSU05_0692): Mercuric ion reductase (EC 1.16.1.1).
- uidB-uidB-uidB-kdgK2-uidA-uidR-uidR. Site: AAGAAAACGCTTACGA at -50 (score 4.4). Genes: uidB (SSU05_1167): Glucuronide permease; uidB (SSU05_1166): Glucuronide permease; uidB (SSU05_1165): Glucuronide permease; kdgK2 (SSU05_1164): 2-dehydro-3-deoxygluconate kinase (EC 2.7.1.45); uidA (SSU05_1163): Beta-glucuronidase (EC 3.2.1.31); uidR (SSU05_1162): Transcriptional regulator, GntR family; uidR (SSU05_1161): Transcriptional regulator, GntR family.
- rnc-rnc-yibB. Site: ATGTAAATGTTTGCAA at -142 (score 4.2). Genes: rnc (SSU05_1192): Ribonuclease III (EC 3.1.26.3); rnc (SSU05_1191): Ribonuclease III (EC 3.1.26.3); yibB (SSU05_1190): Chromosome segregation ATPase.
- pulA-pulA. Sites: TTGTTACCGTTAACAT at -28 (score 4); AAGAAAACGTTTGCAA at -10 (score 4.8). Genes: pulA (SSU05_2065): Pullulanase (EC 3.2.1.41); pulA (SSU05_2064): Pullulanase (EC 3.2.1.41).
- susT1-susT2-susX-susH. Site: CAGAAAACGGTTACAA at 4 (score 4.5). Genes: susT1 (SSU05_1340): Fructooligosaccharides ABC transporter, permease protein 1; susT2 (SSU05_1339): Fructooligosaccharides ABC transporter, permease protein 2; susX (SSU05_1338): Fructooligosaccharides ABC transporter, substrate-binding protein; susH (SSU05_1337): Fructooligosaccharides hydrolase.
- lacT-lacF-lacE-lacG. Site: AAGAAAGGGTTTACAT at -164 (score 4.6). Genes: lacT (SSU05_1039): Predicted transcription antiterminator LacT, BglG family; lacF (SSU05_1038): Lactose-specific PTS system, IIA component (EC 2.7.1.69); lacE (SSU05_1037): Lactose-specific PTS system, IIBC component (EC 2.7.1.69); lacG (SSU05_1036): 6-phospho-beta-galactosidase (EC 3.2.1.85).
- arcA-SPy1546-arcB. Site: ATGTGAGCGTTTTCAA at -60 (score 4.7). Genes: arcA (SSU05_0624): Arginine deiminase (EC 3.5.3.6); SPy1546 (SSU05_0625): Predicted acetyltransferase (EC 2.3.1.-); arcB (SSU05_0626): Ornithine carbamoyltransferase (EC 2.1.3.3).
- coaA. Sites: CTAAAAACGTTTTCAA at -89 (score 4.7); ATTGAAACGCTTACCT at -32 (score 4). Genes: coaA (SSU05_1088): Pantothenate kinase (EC 2.7.1.33).

Regulon: CcpA regulon
Biological process: Global catabolite repression
Effector: Fructose-1,6-bisphosphate; HPr, phosphocarrier protein
Regulator family: LacI
Regulator locus tag: SSU05_1372
Regulog: CcpA - Streptococcaceae
